Lck: innate immunity interactions
Curated in InnateDB. Organism: Mus musculus.

Icos physically associates with Pik3r2 in the presence of Lck (physical association; Lck as stimulator). 3 hybrid method, PMID 17014982